# Acetyltransferase YpeA (ypeA, b2434, UniProt P76539)

Organism: Escherichia coli K-12 MG1655
EC: 2.3.1.-
General function: N-terminal protein amino acid acetylation

## Gene Ontology
Function: N-terminal protein amino acid acetylation; peptide alpha-N-acetyltransferase activity; protein acetyltransferase complex